Pathway figure: Osteogenic differentiation of periodontal membrane stem cells in inflammatory environments
Paper: Osteogenic differentiation of periodontal membrane stem cells in inflammatory environments. Shenghao Jin, et al. Open Life Sci. 2022;17(1):1240-1248. PMC9490861, F2

Caption: Mechanism of Wnt/β-catenin signaling pathway (Description: Wnt/β-catenin pathway is important for osteogenic differentiation of PDLSCs. In the presence of LPS, histone acetyltransferase GCN5 can inhibit this pathway through the acetylation regulation of DDK1. TAZ, which is necessary for LPS-induced osteogenesis, is a downstream component of this signal pathway. Interference with it by ShRNA or under the influence of phospholipase notum can inhibit Wnt/β-catenin pathway-mediated osteogenic differentiation of PDLSCs, and LiCl could reverse the effect of Notum).
